acyl-[acyl-carrier protein] thioesterase pathway

Organisms with evidence: Arabidopsis thaliana, Spinacia oleracea
Source: PlantCyc 17.0

Reaction steps:
1. a fatty acyl-[acyl-carrier protein] + H2O => a fatty acid + ACP + H+ (EC 3.1.2.14; RXN-7902)
   enzyme: acyl-lipid thioesterase [Arabidopsis thaliana], encoded by AT1G68260, AT1G35290, AT1G68280, AT1G35250
   enzyme: acyl-ACP thioesterase [Arabidopsis thaliana], encoded by AT3G25110, AT1G08510; located in plastid

Genes (6): AT1G68260, AT1G35290, AT3G25110, AT1G68280, AT1G35250, AT1G08510

Identifier: PWY-5142
Pathway class: Fatty Acid and Lipid Biosynthesis
Expected taxonomic range: Eukaryota; Bacteria; Archaea
References: PMID 12061798, 11337402

Summary:
Acyl-ACP thioesterase releases free fatty acids from Acyl-ACPs, synthesized from de novo fatty acid biosynthesis (see fatty acid elongation--saturated). The reaction terminates fatty acid biosynthesis. In plants, fatty acid biosynthesis occurs in the plastid and thus requires plastid-localized acyl-ACP thioesterases. The main products of acyl-ACP thioesterase are oleate (C18:0) and to a lesser extent palmitate (C16:0) in the vegetative tissues of all plants. The released free fatty acids are re-esterified to coenzyme A in the plastid envelope and exported out of plastid. There are two isoforms of acyl-ACP thioesterase, FatA and FatB. Substrate specificity of these isoforms determines the chain length and level of saturated fatty acids in plants. The highest activity of FatA is with C18:1-ACP. FatA has very low activities towards other acyl-ACPs when compared with C18:1-ACP. FatB has highest activity with C16:0-ACP. It also has significant high activity with C18:1-ACP, followed by C18:0-ACP and C16:1-ACP. Kinetics studies of FatA and FatB indicate that their substrate specificities with different acyl-ACPs came from the Kcat values, rather than from Km. Km values of the two isoforms with different substrates are similar, in the micromolar order. Domain swapping of FatA and FatB indicates the N-terminus of the isoforms determines their substrate specificities[PMID 12061798]. For those plants which predominantly accumulate medium-chain length saturated fatty acids in seeds, they evolved with specialized FatB and/or FatA thioesterases[PMID 11337402]. For example, laurate (12:0) is the predominant seed oil in coconut. Correspondingly, the medium-chain specific acyl-ACP thioesterase activity was detected in coconut seeds.
